The Clostridial Cytotoxin (CCT) Family (TC 1.C.57)
==================================================

Transporter Classification Database family. Class 1: Channels/Pores; subclass 1.C: Pore-Forming Toxins (Proteins and Peptides). Superfamily: RTX-toxin Superfamily.

Proteolytically processed clostridial cytotoxins A (306 kDa) and B (269 kDa) are O-glycosyltransferases that modify small GTPases of the Rho family by glucosylation of threonine residues, thereby blocking the action of the GTPases as switches of signal processes such as those mediated by the actin cytoskeleton. The toxins thus induce redistribution of actin filaments and cause the cells to round up. These cytotoxins are large (e.g., toxin B of C. difficile is 2366 aas long) and tripartite with the N-terminal domain being the catalytic unit, the C-terminal domain being the cellular receptor and the central hydrophobic domain being the channel-former. In this respect, they superficially resemble diphtheria toxin (BT; 1.C.7) although no significant sequence similarity between CCTs and BT is observed. The catalytic domains of CCTs probably enter the cytoplasm from acidic endosomes. The toxins form ion-permeable channels in cell membranes and artificial bilayers when exposed to acidic pH. pH-dependent channel formation has been demonstrated for C. difficile Toxin B and C as well as sordelli lethal toxin. Low pH presumably induces conformational/structural changes that promote membrane insertion and channel formation. Homologues are found in a variety of Gram-positive and Gram-negative bacteria. The E. coli toxin B protein and the Chlamydial TC0437 protein are of 3169 aas and 3255 aas, respectively. The distantly related ToxA toxin of Pasteurella multocida is 1285 aas while the E. coli Cnf1 and 2 toxins are 1014 aas, and the RTX cytotoxin of Vibrio vulnificus is 5206 aas.

Clostridium difficile toxins A and B are members of an important class of virulence factors known as large clostridial toxins (LCTs). Toxin action involves four major steps: receptor-mediated endocytosis, translocation of a catalytic glucosyltransferase domain across the membrane, release of the enzymatic moiety by autoproteolytic processing, and a glucosyltransferase-dependent inactivation of Rho family proteins. Pruitt et al. (2010) have imaged toxin A (TcdA) and toxin B (TcdB) holotoxins by negative stain electron microscopy to show that these molecules are similar in structure. They then determined a 3D structure for TcdA and mapped the organization of its functional domains. The molecule has a 'pincher-like' head corresponding to the delivery domain and two tails, long and short, corresponding to the receptor-binding and glucosyltransferase domains, respectively. A second structure, obtained at the acidic pH of an endosome, reveals a significant structural change in the delivery and glucosyltransferase domains, and thus provides a framework for understanding the molecular mechanism of LCT cellular intoxication (Pruitt et al., 2010).

Clostridium difficile, the causative agent of nosocomial antibiotic-associated diarrhea and pseudomembranous colitis, possesses two main virulence factors: the large clostridial cytotoxins A and B. Cleavage of toxin B and all other large clostridial cytotoxins, is an autocatalytic process dependent on host cytosolic inositolphosphate cofactors. A covalent inhibitor of aspartate proteases, 1,2-epoxy-3-(p-nitrophenoxy)propane, completely blocks toxin B function on cultured cells and was used to identify the catalytically active protease site. The toxin uses eukaryotic signals for induced autoproteolysis to deliver its toxic domain into the cytosol of target cells. Reineke et al. (2007) present an integrated model for the uptake and inositolphosphate-induced activation of toxin B.

Clostridium difficile infection, caused by the actions of the homologous toxins TcdA and TcdB on colonic epithelial cells is due to binding to target cells which triggers toxin internalization into acidified vesicles, whereupon cryptic segments from within the 1,050-aa translocation domain unfurl and insert into the bounding membrane, creating a transmembrane passageway to the cytosol (Zhang et al. 2014). Sensitive residues-clustered between amino acyl residues 1,035 and 1,107, when individually mutated, reduced cellular toxicity by >1,000-fold. Defective variants exhibit impaired pore formation in planar lipid bilayers and biological membranes, resulting in an inability to intoxicate cells through either apoptotic or necrotic pathways. The findings suggest similarities between the pore- forming 'hotspots' of TcdB and the diphtheria toxin translocation domain (Zhang et al. 2014).

The generalized transport reactions catalyzed by CCTs are:

N-terminal catalytic domain (out) → N-terminal catalytic domain (in)

Ions and other solutes (in) ions and other solutes (out